Signed signalling graph, receptors to effectors. Organism: Homo sapiens.

LAMC3 (any of LAMC3, CHAD, COL1A1, COL1A2, COL2A1, COL4A1, COL4A2, COL4A3, COL4A4, COL4A5, COL4A6, COL6A1, COL6A2, COL6A3, COL9A1, COL9A2, COL9A3, COMP, COL6A6, LAMB4, FN1, COL6A5, LAMA1, TNC, IBSP, LAMA2, LAMA3, LAMA4, LAMA5, LAMB1, LAMB2, LAMB3, LAMC1, LAMC2, RELN, TNN, SPP1, THBS1, THBS2, THBS3, THBS4, TNR, TNXB, VTN, VWF) activates (+) PARVB ITGB1 ITGA11 PXN; VASP ITGB1 ITGA11; TLN1 ITGB1 ITGA11; ACTN4 ITGB1 ITGA11; FLNA ITGB1 ITGA11
FLNA ITGB1 ITGA11 (any of FLNA, FLNB, FLNC, ITGB1, ITGB3, ITGB4, ITGB5, ITGB6, ITGB7, ITGB8, ITGA11, ITGA6, ITGA1, ITGA2, ITGA2B, ITGA3, ITGA4, ITGA5, ITGA7, ITGA9, ITGAV, ITGA10, ITGA8) activates (+) Myogenesis / Cell adhesion
ACTN4 ITGB1 ITGA11 (any of ACTN4, ACTN1, ACTN2, ACTN3, ITGB1, ITGB3, ITGB4, ITGB5, ITGB6, ITGB7, ITGB8, ITGA11, ITGA6, ITGA1, ITGA2, ITGA2B, ITGA3, ITGA4, ITGA5, ITGA7, ITGA9, ITGAV, ITGA10, ITGA8) activates (+) Protein transport / Cell adhesion
VASP ITGB1 ITGA11 (any of VASP, ITGB1, ITGB3, ITGB4, ITGB5, ITGB6, ITGB7, ITGB8, ITGA11, ITGA6, ITGA1, ITGA2, ITGA2B, ITGA3, ITGA4, ITGA5, ITGA7, ITGA9, ITGAV, ITGA10, ITGA8) activates (+) Cell adhesion
CDC42 activates (+) VASP ACTB; ZYX ACTB; PAK4; RAC1
ITGB1 CAV1 (any of ITGB1, ITGB3, ITGB4, ITGB5, ITGB6, ITGB7, ITGB8, CAV1, CAV2, CAV3) activates (+) PTK2; SRC; FYN
FYN activates (+) SHC2
PTEN inhibits (-) PTK2; 1-phosphatidyl-1D-myo-inositol 3,4,5-trisphosphate
ITGB1 PRKCA (any of ITGB1, ITGB3, ITGB4, ITGB5, ITGB6, ITGB7, ITGB8, PRKCA, PRKCB, PRKCG) activates (+) PTK2; SRC
EGF (any of EGF, VEGFD, HGF, IGF1, PDGFA, PDGFB, PGF, PDGFC, VEGFA, VEGFB, VEGFC, PDGFD) activates (+) EGFR
EGFR (any of EGFR, ERBB2, FLT1, FLT4, IGF1R, KDR, MET, PDGFRA, PDGFRB) activates (+) PIK3R5; PTK2; SHC2
PTK2 activates (+) PARVB ITGB1 ITGA11 PXN; ILK PXN; VCL PXN; PIK3R5; CAPN2; SRC; RASGRF1; GRB2; SHC2; BCAR1
BCAR1 activates (+) CRK
CRK (any of CRK, CRKL) activates (+) PARVB ITGB1 ITGA11 PXN; ILK PXN; VCL PXN; RAPGEF1; DOCK1
DOCK1 activates (+) RAC1
RAPGEF1 activates (+) RAP1A
RAP1A (any of RAP1A, RAP1B) activates (+) BRAF; MAPK8
BRAF activates (+) MAP2K1
PARVB ITGB1 ITGA11 PXN (any of PARVB, PARVA, PARVG, ITGB1, ITGB3, ITGB4, ITGB5, ITGB6, ITGB7, ITGB8, ITGA11, ITGA6, ITGA1, ITGA2, ITGA2B, ITGA3, ITGA4, ITGA5, ITGA7, ITGA9, ITGAV, ITGA10, ITGA8, PXN) activates (+) VASP ACTB; ZYX ACTB
SHC2 (any of SHC2, SHC4, SHC3, SHC1) activates (+) GRB2
GRB2 activates (+) SOS1
SOS1 (any of SOS1, SOS2) activates (+) HRAS
HRAS activates (+) PIK3R5; RAF1
PIK3R5 (any of PIK3R5, PIK3CA, PIK3CB, PIK3CD, PIK3CG, PIK3R1, PIK3R2, PIK3R3) activates (+) ILK PXN; 1-phosphatidyl-1D-myo-inositol 3,4,5-trisphosphate
1-phosphatidyl-1D-myo-inositol 3,4,5-trisphosphate activates (+) AKT3; PDPK1; PARVB ILK; ILK PXN
ILK PXN activates (+) AKT3; VASP ACTB; ZYX ACTB
PARVB ILK (any of PARVB, PARVA, PARVG, ILK) activates (+) AKT3
PDPK1 activates (+) AKT3
AKT3 (any of AKT3, AKT1, AKT2) inhibits (-) GSK3B
GSK3B inhibits (-) CTNNB1
CTNNB1 activates (+) CCND1
RASGRF1 activates (+) RHOA
SRC activates (+) ARHGAP35
ARHGAP35 (any of ARHGAP35, ARHGAP5) inhibits (-) RHOA
RHOA activates (+) DIAPH1; ROCK1; PIP5K1C
PIP5K1C activates (+) VCL TLN1; VCL ACTN4; VCL PXN; VASP ACTB; ZYX ACTB
VCL PXN activates (+) VASP ACTB; ZYX ACTB
VCL ACTN4 (any of VCL, ACTN4, ACTN1, ACTN2, ACTN3) activates (+) Cell adhesion / Protein transport
ROCK1 (any of ROCK1, ROCK2) activates (+) MYL12B
ROCK1 (any of ROCK1, ROCK2) inhibits (-) PPP1R12A
PPP1R12A (any of PPP1R12A, PPP1R12B, PPP1R12C, PPP1CA, PPP1CB, PPP1CC) inhibits (-) MYL12B
DIAPH1 activates (+) VASP ACTB; ZYX ACTB
CAPN2 inhibits (-) VCL TLN1; TLN1 ITGB1 ITGA11
TLN1 ITGB1 ITGA11 (any of TLN1, TLN2, ITGB1, ITGB3, ITGB4, ITGB5, ITGB6, ITGB7, ITGB8, ITGA11, ITGA6, ITGA1, ITGA2, ITGA2B, ITGA3, ITGA4, ITGA5, ITGA7, ITGA9, ITGAV, ITGA10, ITGA8) activates (+) Host-virus interaction / Cell adhesion
VCL TLN1 (any of VCL, TLN1, TLN2) activates (+) Cell adhesion / Host-virus interaction
VAV3 (any of VAV3, VAV1, VAV2) activates (+) RAC1
RAC1 (any of RAC1, RAC2, RAC3) activates (+) VASP ACTB; ZYX ACTB; MAPK8; PAK4
PAK4 (any of PAK4, PAK1, PAK2, PAK3, PAK6, PAK5) activates (+) MAP2K1; RAF1
PAK4 (any of PAK4, PAK1, PAK2, PAK3, PAK6, PAK5) inhibits (-) MYLK4
MYLK4 (any of MYLK4, MYLK, MYLK2, MYLK3) activates (+) MYL12B
MYL12B (any of MYL12B, MYL9, MYL12A, MYL11, MYL2, MYL5, MYL7, MYL10) activates (+) VASP ACTB; ZYX ACTB
ZYX ACTB (any of ZYX, ACTB, ACTG1) activates (+) Cell adhesion
RAF1 activates (+) MAP2K1
RAF1 inhibits (-) BAD
MAP2K1 activates (+) MAPK1
MAP2K1 inhibits (-) BAD
BAD activates (+) Apoptosis
MAPK1 (any of MAPK1, MAPK3) activates (+) BCL2; ELK1
ELK1 activates (+) BIRC2; CCND1
BIRC2 (any of BIRC2, BIRC3, XIAP) activates (+) Apoptosis
BCL2 activates (+) Apoptosis
MAPK8 (any of MAPK8, MAPK9, MAPK10) activates (+) JUN
JUN activates (+) CCND1
CCND1 (any of CCND1, CCND2, CCND3) activates (+) Cell division

Genes (202): ACTB, ACTG1, ACTN1, ACTN2, ACTN3, ACTN4, AKT1, AKT2, AKT3, ARHGAP35, ARHGAP5, BAD, BCAR1, BCL2, BIRC2, BIRC3, BRAF, CAPN2, CAV1, CAV2, CAV3, CCND1, CCND2, CCND3, CDC42, CHAD, COL1A1, COL1A2, COL2A1, COL4A1, COL4A2, COL4A3, COL4A4, COL4A5, COL4A6, COL6A1, COL6A2, COL6A3, COL6A5, COL6A6, COL9A1, COL9A2, COL9A3, COMP, CRK, CRKL, CTNNB1, DIAPH1, DOCK1, EGF, EGFR, ELK1, ERBB2, FLNA, FLNB, FLNC, FLT1, FLT4, FN1, FYN, GRB2, GSK3B, HGF, HRAS, IBSP, IGF1, IGF1R, ILK, ITGA1, ITGA10, ITGA11, ITGA2, ITGA2B, ITGA3, ITGA4, ITGA5, ITGA6, ITGA7, ITGA8, ITGA9, ITGAV, ITGB1, ITGB3, ITGB4, ITGB5, ITGB6, ITGB7, ITGB8, JUN, KDR, LAMA1, LAMA2, LAMA3, LAMA4, LAMA5, LAMB1, LAMB2, LAMB3, LAMB4, LAMC1, LAMC2, LAMC3, MAP2K1, MAPK1, MAPK10, MAPK3, MAPK8, MAPK9, MET, MYL10, MYL11, MYL12A, MYL12B, MYL2, MYL5, MYL7, MYL9, MYLK, MYLK2, MYLK3, MYLK4, PAK1, PAK2, PAK3, PAK4, PAK5, PAK6, PARVA, PARVB, PARVG, PDGFA, PDGFB, PDGFC, PDGFD, PDGFRA, PDGFRB, PDPK1, PGF, PIK3CA, PIK3CB, PIK3CD, PIK3CG, PIK3R1, PIK3R2, PIK3R3, PIK3R5, PIP5K1C, PPP1CA, PPP1CB, PPP1CC, PPP1R12A, PPP1R12B, PPP1R12C, PRKCA, PRKCB, PRKCG, PTEN, PTK2, PXN, RAC1, RAC2, RAC3, RAF1, RAP1A, RAP1B, RAPGEF1, RASGRF1, RELN, RHOA, ROCK1, ROCK2, SHC1, SHC2, SHC3, SHC4, SOS1, SOS2, SPP1, SRC, THBS1, THBS2, THBS3, THBS4, TLN1, TLN2, TNC, TNN, TNR, TNXB, VASP, VAV1, VAV2, VAV3, VCL, VEGFA, VEGFB, VEGFC, VEGFD, VTN, VWF, XIAP, ZYX

Pathway: Focal adhesion